# AP4E1 (adaptor related protein complex 4 subunit epsilon 1)

Organism: Homo sapiens
Source: PhosphoSitePlus regulatory sites

Modified sites with a known effect (3):
- S847 phosphorylation: DKELKKFsLTSELLD | function: receptor recycling, inhibited | PMID 21810154
- S868 phosphorylation: LPLVEKFsYCSLSTP | function: receptor recycling, inhibited | PMID 21810154
- S871 phosphorylation: VEKFSYCsLSTPSLF | function: receptor recycling, inhibited | PMID 21810154

Protein type: Adaptor/scaffold
UniProt: Q9UPM8
